Pathway figure: Regulatory networks that control intrarenal RAS activity
Paper: Physiology and Pathophysiology of the Intrarenal Renin-Angiotensin System: An Update. Tianxin Yang, et al. J Am Soc Nephrol. 2017 Apr;28(4):1040-1049. PMC5373463, F1
Candidate Homo sapiens genes, from OCR of the figure and alias matching: FGF23, VDR, CTNNB1

Caption: Schematic illustration of regulatory networks that control intrarenal RAS activity. This local system is subjected to tight control by complex regulatory networks consisting of both positive regulators of (pro)renin receptor, Wnt/β-catenin signaling, and the PGE2/EP4pathway, and negative regulators of fibroblast growth factor 23/Klotho, vitamin D/VDR, and LXRs. Imbalance of the two opposing regulatory networks may be an important determinant of intrarenal RAS activity. FGF23, Fibroblast Growth Factor 23; LXR, liver X receptor; VDR, vitamin D receptor.
